Organism: Erwinia tasmaniensis (strain DSM 17950 / CFBP 7177 / CIP 109463 / NCPPB 4357 / Et1/99)

Sub-pathway: D-alanine from L-alanine
Step 1 of 1: Alanine racemase, gene alr (ETA_15450), UniProt B2VJ52, EC 5.1.1.1
  L-alanine = D-alanine [RHEA:20249]
  Cofactors: pyridoxal 5'-phosphate
  Evidence for the pathway: by sequence model

Pathway: D-alanine biosynthesis (amino-acid biosynthesis) in Erwinia tasmaniensis (strain DSM 17950 / CFBP 7177 / CIP 109463 / NCPPB 4357 / Et1/99).
